Biodegradability and biodegradation pathways of chlorinated cyclodiene insecticides by soil fungi
Biodegradability and biodegradation pathways of chlorinated cyclodiene insecticides by soil fungi. Ryota Kataoka. J Pestic Sci. 2018 Nov 20;43(4):314-320. PMC6265662, F4
